One subsystem of  (BioModels MODEL2408040003), a genome-scale metabolic model of an unnamed organism: 86 reactions and 47 genes.

- ATP [cytosol] + H2O [cytosol] + L_Tryptophan [external] → ADP [cytosol] + Phosphate [cytosol] + H [cytosol] + L_Tryptophan [cytosol]. L-tryptophan transport via ABC system, encoded by LdBPK_360450 or LdBPK_322800 or LdBPK_355070 or LdBPK_367150 or LdBPK_331510 or LdBPK_355320 or LdBPK_271500 or LdBPK_364700 or LdBPK_311850 or LdBPK_311860 or LdBPK_140330 or LdBPK_310350 or LdBPK_310360.
- glucosamine [external] ⇌ glucosamine [cytosol]. glucosamine transport, no gene assigned.
- H [external] + alpha D glucose [external] → H [cytosol] + alpha D glucose [cytosol]. alpha-glucose transport, extracellular, encoded by LdBPK_366560 or LdBPK_330310.
- H [external] + beta D glucose [external] → H [cytosol] + beta D glucose [cytosol]. beta-glucose transport, extracellular, encoded by LdBPK_366560 or LdBPK_330310.
- ATP [cytosol] + H2O [cytosol] + L_Tyrosine [external] → ADP [cytosol] + Phosphate [cytosol] + H [cytosol] + L_Tyrosine [cytosol]. L-tyrosine transport via ABC system, encoded by LdBPK_360450 or LdBPK_322800 or LdBPK_355070 or LdBPK_367150 or LdBPK_331510 or LdBPK_355320.
- H [external] + Xanthine [external] → H [cytosol] + Xanthine [cytosol]. xanthine  transport  in  via  proton  symport, encoded by LdBPK_110520 or LdBPK_131110.
- ATP [cytosol] + H2O [cytosol] + Deoxyribose [external] → ADP [cytosol] + Phosphate [cytosol] + H [cytosol] + Deoxyribose [cytosol]. Deoxyribose  transport  via  ABC  system, no gene assigned.
- H [external] + L_Ascorbate [external] → H [cytosol] + L_Ascorbate [cytosol]. ascorbate  transport  in  via  proton  symport, no gene assigned.
- H [external] + D_Ribose [external] → H [cytosol] + D_Ribose [cytosol]. ribose  transport  in  via  proton  symporter, no gene assigned.
- H [external] + D_Mannose [external] → H [cytosol] + D_Mannose [cytosol]. D  mannose  transport  in  via  proton  symport, no gene assigned.
- H [external] + Ammonium [external] → H [cytosol] + Ammonium [cytosol]. ammonium  transport  out  via  K   antiport, no gene assigned.
- H [external] + Guanine [external] → H [cytosol] + Guanine [cytosol]. guanine  transport  in  via  proton  symport, encoded by LdBPK_110520 or LdBPK_131110.
- H [external] + Uracil [external] → H [cytosol] + Uracil [cytosol]. uracil  transport  in  via  proton  symport, no gene assigned.
- H [external] + Hypoxanthine [external] → H [cytosol] + Hypoxanthine [cytosol]. hypoxanthine  transport  in  via  proton  symport, encoded by LdBPK_110520 or LdBPK_131110.
- H [external] + biopterin [external] ⇌ H [cytosol] + biopterin [cytosol]. biopterine transport, encoded by LdBPK_060310 or LdBPK_100360 or LdBPK_100370 or LdBPK_100380 or LdBPK_100390 or LdBPK_100400 or LdBPK_100410 or LdBPK_100420 or LdBPK_190870 or LdBPK_355160 or LdBPK_241810.
- H [external] + Deoxycytidine [external] ⇌ H [cytosol] + Deoxycytidine [cytosol]. deoxycytidine transport, no gene assigned.
- H [external] + D_Alanine [external] ⇌ H [cytosol] + D_Alanine [cytosol]. D-alanine transport in/out via proton symport, encoded by LdBPK_140320 or LdBPK_310600 or LdBPK_110550 or LdBPK_310610.
- H [external] + L_Alanine [external] ⇌ H [cytosol] + L_Alanine [cytosol]. L-alanine transport in/out via proton symport, encoded by LdBPK_140320 or LdBPK_310600 or LdBPK_110550 or LdBPK_310610.
- H [external] + L_Arginine [external] ⇌ H [cytosol] + L_Arginine [cytosol]. L-arginine transport in via proton symport, encoded by LdBPK_310910 and LdBPK_310900.
- H [external] + L_Asparagine [external] ⇌ H [cytosol] + L_Asparagine [cytosol]. L-asparagine transport in/out via proton symport, encoded by LdBPK_140320 or LdBPK_310600 or LdBPK_110550 or LdBPK_310610.
- H [external] + L_Aspartate [external] ⇌ H [cytosol] + L_Aspartate [cytosol]. L-aspartate transport in via proton symport, encoded by LdBPK_140320 or LdBPK_310600 or LdBPK_110550 or LdBPK_310610.
- H [external] + L_Cysteine [external] ⇌ H [cytosol] + L_Cysteine [cytosol]. L-cysteine transport in via proton symport, encoded by LdBPK_140320 or LdBPK_310600 or LdBPK_110550 or LdBPK_310610.
- H [external] + L_Glutamine [external] ⇌ H [cytosol] + L_Glutamine [cytosol]. L-glutamine transport in via proton symport, encoded by LdBPK_140320 or LdBPK_310600 or LdBPK_110550 or LdBPK_310610.
- H [external] + L_Glutamate [external] ⇌ H [cytosol] + L_Glutamate [cytosol]. L-glutamate transport in/out via proton symporter, encoded by LdBPK_140320 or LdBPK_310600 or LdBPK_110550 or LdBPK_310610.
- H [external] + Glycine [external] ⇌ H [cytosol] + Glycine [cytosol]. glycine transport in/out via proton symport, encoded by LdBPK_140320 or LdBPK_310600 or LdBPK_110550 or LdBPK_310610.
- H [external] + L_Histidine [external] ⇌ H [cytosol] + L_Histidine [cytosol]. L-histidine transport in via proton symport, encoded by LdBPK_140320 or LdBPK_310600 or LdBPK_110550 or LdBPK_310610.
- H [external] + L_Isoleucine [external] ⇌ H [cytosol] + L_Isoleucine [cytosol]. L-isoleucine transport in/out via proton symport, encoded by LdBPK_354480.
- H [external] + L_Leucine [external] ⇌ H [cytosol] + L_Leucine [cytosol]. L-leucine transport in/out via proton symport, encoded by LdBPK_354480.
- H [external] + L_Lysine [external] ⇌ H [cytosol] + L_Lysine [cytosol]. L-lysine transport in/out via proton symport, encoded by LdBPK_322800.
- H [external] + L_Methionine [external] ⇌ H [cytosol] + L_Methionine [cytosol]. L-methionine transport in/out via proton symport, encoded by LdBPK_140320 or LdBPK_310600 or LdBPK_110550 or LdBPK_310610.
- H [external] + L_Phenylalanine [external] ⇌ H [cytosol] + L_Phenylalanine [cytosol]. L-phenylalanine transport in/out via proton symport, encoded by LdBPK_140320 or LdBPK_310600 or LdBPK_110550 or LdBPK_310610.
- H [external] + Phosphate [external] ⇌ Phosphate [cytosol] + H [cytosol]. phosphate transport in/out via proton symporter, encoded by LdBPK_101440 or LdBPK_200040 or LdBPK_030480.
- H [external] + L_Proline [external] ⇌ H [cytosol] + L_Proline [cytosol]. L-proline transport in/out via proton symport, encoded by LdBPK_140320 or LdBPK_310600 or LdBPK_110550 or LdBPK_310610.
- H [external] + L_Serine [external] ⇌ H [cytosol] + L_Serine [cytosol]. L-serine transport in/out via proton symport, encoded by LdBPK_140320 or LdBPK_310600 or LdBPK_110550 or LdBPK_310610.
- H [external] + Sulfate [external] ⇌ H [cytosol] + Sulfate [cytosol]. sulfate transport in/out via proton symport, encoded by LdBPK_281810.
- H [external] + L_Threonine [external] ⇌ H [cytosol] + L_Threonine [cytosol]. L-threonine transport in/out via proton symporter, encoded by LdBPK_140320 or LdBPK_310600 or LdBPK_110550 or LdBPK_310610.
- Spermidine [external] ⇌ Spermidine [cytosol]. Spermidine transport, encoded by LdBPK_140320.
- Putrescine [external] ⇌ Putrescine [cytosol]. Putresine transport, encoded by LdBPK_140320.
- H [external] + Adenosine [external] ⇌ H [cytosol] + Adenosine [cytosol]. adenosine transport (NT1), encoded by LdBPK_151230.
- H [external] + Cytidine [external] ⇌ H [cytosol] + Cytidine [cytosol]. Cytidine transport(NT1), encoded by LdBPK_151230.
- H [external] + Inosine [external] ⇌ H [cytosol] + Inosine [cytosol]. Inosine transport(NT1), encoded by LdBPK_362040.
- H [external] + Guanosine [external] ⇌ H [cytosol] + Guanosine [cytosol]. Guanosine transport(NT2), encoded by LdBPK_362040.
- H [external] + Xanthosine [external] ⇌ H [cytosol] + Xanthosine [cytosol]. Xanthosine transport(NT2), encoded by LdBPK_362040.
- H [external] + Adenine [external] ⇌ H [cytosol] + Adenine [cytosol]. adenine transport(NT3 and NT4), encoded by LdBPK_110520 or LdBPK_131110.
- H [external] + L_Valine [external] ⇌ H [cytosol] + L_Valine [cytosol]. L-valine transport in/out via proton symport, encoded by LdBPK_354480.
- N-acetyl glucosamine [external] ⇌ N-acetyl glucosamine [cytosol]. N-acetyl glucosamine transport, no gene assigned.
- Hydrogen_sulfide [external] ⇌ Hydrogen_sulfide [cytosol]. Hydrogen  sulfide  transport, no gene assigned.
- Cholesterol [external] ⇌ Cholesterol [cytosol]. chsterol  transport, no gene assigned.
- Glycerol [external] ⇌ Glycerol [cytosol]. glycerol transport in out via facilitator protein, encoded by LdBPK_191310.
- Ergosterol [external] ⇌ Ergosterol [cytosol]. ergosterol  reversible  transport, no gene assigned.
- H [external] + Choline [external] ⇌ H [cytosol] + Choline [cytosol]. choline  transport  in  out  via  proton  symport, encoded by LdBPK_366160.
- H [external] + Ethanolamine [external] ⇌ H [cytosol] + Ethanolamine [cytosol]. ethanolamine transport, encoded by LdBPK_366160.
- Pyridoxine [external] ⇌ Pyridoxine [cytosol]. pydxn  transport, no gene assigned.
- H [external] + Acetate [external] ⇌ H [cytosol] + Acetate [cytosol]. acetate  transport  in  out  via  proton  symport, no gene assigned.
- Ammonia [cytosol] ⇌ Ammonia [external]. nh3  transport   extracellular, no gene assigned.
- Pyridoxal [external] ⇌ Pyridoxal [cytosol]. pydx  transport, no gene assigned.
- H [external] + L_Malate [external] ⇌ H [cytosol] + L_Malate [cytosol]. malate  symporter, no gene assigned.
- H [external] + Folate [external] ⇌ H [cytosol] + Folate [cytosol]. folate  transport  via  proton  simport, encoded by LdBPK_060310 or LdBPK_100360 or LdBPK_100370 or LdBPK_100380 or LdBPK_100390 or LdBPK_100400 or LdBPK_100410 or LdBPK_100420 or LdBPK_190870 or LdBPK_355160 or LdBPK_241810.
- Nicotinate [external] ⇌ Nicotinate [cytosol]. Nicotinic  acid  uptake, no gene assigned.
- O2 [external] ⇌ O2 [cytosol]. O2  transport  in  via  diffusion, no gene assigned.
- H [external] + D_Lactate [external] ⇌ H [cytosol] + D_Lactate [cytosol]. D  lactate  transport  via  proton  symport, no gene assigned.
- Reduced_glutathione [external] ⇌ Reduced_glutathione [cytosol]. gthrd  transport, no gene assigned.
- Nicotinamide [external] ⇌ Nicotinamide [cytosol]. ncam  transport, no gene assigned.
- H [external] + Succinate [external] ⇌ H [cytosol] + Succinate [cytosol]. succinate  transporter  in  out  via  proton  symport, no gene assigned.
- H [external] + Thymine [cytosol] ⇌ H [cytosol] + Thymine [external]. thymine  reversible  transport  via  proton  antiport, encoded by LdBPK_110520 or LdBPK_131110.
- Urea [external] ⇌ Urea [cytosol]. Urea  transport  via  facilitate  diffusion, no gene assigned.
- H [external] + R_Pantothenate [external] ⇌ H [cytosol] + R_Pantothenate [cytosol]. Pantothenate  reversible  transport  via  proton  symport, no gene assigned.
- H2O [external] ⇌ H2O [cytosol]. H2O  transport  via  diffusion, no gene assigned.
- Diphosphate [cytosol] ⇌ Diphosphate [external]. PPI  transport   extracellular, no gene assigned.
- H [external] + Biotin [external] ⇌ H [cytosol] + Biotin [cytosol]. Biotin  uptake, no gene assigned.
- Zymosterol [external] ⇌ Zymosterol [cytosol]. zymosterol  reversible  transport, no gene assigned.
- CO2 [external] ⇌ CO2 [cytosol]. CO2  transport  out  via  diffusion, no gene assigned.
- H [external] + Citrate [external] ⇌ H [cytosol] + Citrate [cytosol]. citrate  transport  in  out  via  proton  symport, no gene assigned.
- H [external] + Pyruvate [external] ⇌ H [cytosol] + Pyruvate [cytosol]. pyruvate  reversible  transport  via  proton  symport, no gene assigned.
- H [external] + myo_Inositol [external] ⇌ H [cytosol] + myo_Inositol [cytosol]. inositol  transport  in  via  proton  symport, encoded by LdBPK_240690.
- 5_Methylthioadenosine [cytosol] ⇌ 5_Methylthioadenosine [external]. 5mta  transport   extracellular, no gene assigned.
- Heme_A [external] ⇌ Heme_A [cytosol]. Heme transport, encoded by LdBPK_242320.
- Fe2 [external] ⇌ Fe2 [cytosol]. Fe transport, encoded by LdBPK_313190 or LdBPK_313180.
- D- xylitol [external] ⇌ D- xylitol [cytosol]. Xylitol transport, no gene assigned.
- alpha Linoyl CoA n C1839 12 15CoA [external] ⇌ alpha Linoyl CoA n C1839 12 15CoA [cytosol]. ALINCOA transport, no gene assigned.
- gamma Linoyl CoA n C1836 9 12CoA [external] ⇌ gamma Linoyl CoA n C1836 9 12CoA [cytosol]. GLINCOA transport, no gene assigned.
- Linoleoyl CoA n C1829 12CoA [external] ⇌ Linoleoyl CoA n C1829 12CoA [cytosol]. LINCOA transport, no gene assigned.
- Oleoyl CoA n C1819CoA [external] ⇌ Oleoyl CoA n C1819CoA [cytosol]. OLCOA transport, no gene assigned.
- Palmitoyl CoA n C160CoA [external] ⇌ Palmitoyl CoA n C160CoA [cytosol]. PMTCOA transport, no gene assigned.
- Stearyl CoA n C180CoA [external] ⇌ Stearyl CoA n C180CoA [cytosol]. STRCOA transport, no gene assigned.
- Tetradecanoyl CoA n C140CoA [external] ⇌ Tetradecanoyl CoA n C140CoA [cytosol]. TDCOA transport, no gene assigned.

Subsystem: *Transport, Extracellular